A signaling pathway that controls yeast meiotic initiation. Proteins enclosed in an oval are model variables
Dynamic modeling of yeast meiotic initiation. Debjit Ray, et al. BMC Syst Biol. 2013;7:37-37. PMC3772702, F1

A signaling pathway that controls yeast meiotic initiation. Proteins enclosed in an oval are model variables. Phosphorylated proteins are labeled with the letter P in a grey circle. Solid lines represent phosphorylation, dephosphorylation, or degradation; dashed lines indicate regulatory interactions between proteins. The arrow at the end of a dashed line depicts activation; the bar at the end of a dashed line shows repression.

Automatic matches of the figure's words to Homo sapiens gene names (unchecked): PRKACG, PRKACA, PRKAR2B, PRKAR2A, PRKAR1A, PRKACB, PRKAR1B
